A compound

Properties
Formula: C5H10O5
Exact mass: 150.0528
Mol weight: 150.13

Pathways
Quorum sensing (map02024)
Biofilm formation - Escherichia coli (map02026)

The compound described above: R-THMF
KEGG compound C21382
Also called: (2R,4S)-2-Methyl-2,3,3,4-tetrahydroxytetrahydrofuran

Cross-references
PubChem: 319902612
PDB-CCD: PAV[PDBj]
